iCstr1115FB23 (BioModels MODEL2304270002): C5-Branched dibasic acid metabolism
Organism: Corynebacterium striatum
2 reactions and 4 genes.

1. Acetolactate synthase (ACLS), EC 2.2.1.6
   H+ + 2 Pyruvate → (S)-2-Acetolactate + CO2  (default)
   Genes: I6I72_RS03535 or (ilvN and I6I72_RS01165)

2. Acetolactate decarboxylase (ACLDC), EC 4.1.1.5
   (S)-2-Acetolactate + H+ → R Acetoin + CO2  (default)
   Genes: budA

Genes: budA, I6I72_RS03535, ilvN, I6I72_RS01165